A KEGG ortholog group

Functional classification:
KEGG Orthology (KO) > Brite Hierarchies > Protein families: genetic information processing > DNA repair and recombination proteins
DNA repair and recombination proteins > Eukaryotic type > DSBR (double strand breaks repair) > HR (homologous recombination) > SMC5-SMC6 complex

This ortholog is protein FAM84A.
KEGG ortholog K22805
Symbol: FAM84A, NSE1

Genes in model organisms:
Homo sapiens (human): LRATD1
Mus musculus (house mouse): Lratd1
Rattus norvegicus (rat): Lratd1
Danio rerio (zebrafish): lratd1

References:
Pebernard S et al. Nse1 RING-like domain supports functions of the Smc5-Smc6 holocomplex in genome stability. Mol Biol Cell 19:4099-109 (2008) PMID:18667531
